Relations of Homo sapiens PXN in PhosphoSitePlus, through Pathway Commons

PXN has its phosphorylation controlled by ABL1 [PMID 7493940, 12482769, 15316024, 15572663, 15592455, 15657067 and 95 more]; CDK5 [PMID 14970194, 18042622, 18083107, 18180459, 18669648, 18691976 and 33 more]; FYN [PMID 7493940, 10753828, 11369622, 12482769, 12590707, 15316024 and 96 more]; MAPK1 [PMID 11784715, 12837288, 15494312, 18042622, 18676874, 19276368 and 5 more]; MAPK14 [PMID 14970194, 18083107, 18180459, 18669648, 18691976, 19651622 and 32 more]; MAPK3 [PMID 11784715, 12837288, 15494312, 18042622, 18676874, 19276368 and 5 more]; MAPK8 [PMID 12853963, 23466867, 24782546, 26876209, 27251275]; PAK1 [PMID 16717130, 18664639, 18676874, 18986306, 19362540, 19651622 and 22 more]; PAK2 [PMID 16717130, 18664639, 18676874, 18986306, 19362540, 20406887 and 13 more]; PAK4 [PMID 16717130, 18664639, 18676874, 18986306, 19362540, 20406887 and 11 more]; PTK2 [PMID 7493940, 7510708, 7527052, 7561682, 7963537, 10807867 and 98 more]; PTK6 [PMID 7493940, 12482769, 15316024, 15572663, 15592455, 15657067 and 92 more]; SRC [PMID 10753828, 11369622, 11784715, 12590707, 14636584, 15728464 and 26 more].
PXN has its state changed by PTK2 [PMID 7493940, 7510708, 7527052, 7561682, 7615549, 7963537 and 100 more]; PTK6 [PMID 7493940, 12482769, 15316024, 15572663, 15592455, 15657067 and 92 more]; SRC [PMID 7615549, 10753828, 11369622, 11695992, 11784715, 12590707 and 28 more].